Response to 2,3,7,8-tetrachlorodibenzodioxine enabled by aip Drer
GO-CAM causal activity model. Organism: Danio rerio.

Activities:
1. activity of aip [PMID 41840760]
   is causally upstream of or within response to 2,3,7,8-tetrachlorodibenzodioxine [PMID 41840760]

Gene products: aip